MNXR179112: 2,3-dihydroxycinnamate dehydrogenase

Reaction: NADH + 2,3-dihydroxicinnamic acid = (2E)-3-(cis-5,6-dihydroxycyclohexa-1,3-dien-1-yl)prop-2-enoate + NAD(+)
Not balanced or not checked.
Compounds:
- NADH (MNXM10; chebi:57945), C21H27N7O14P2, charge -2, SMILES NC(=O)C1=CN([C@@H]2O[C@H](COP(=O)([O-])OP(=O)([O-])OC[C@H]3O[C@@H](N4C=NC5=C4N=CN=C5N)[C@H](O)[C@@H]3O)[C@@H](O)[C@H]2O)C=CC1
- 2,3-dihydroxicinnamic acid (MNXM726802; seedM:cpd29675)
- (2E)-3-(cis-5,6-dihydroxycyclohexa-1,3-dien-1-yl)prop-2-enoate (MNXM1371274; chebi:61451), C9H9O4, charge -1, SMILES O=C([O-])/C=C/C1=CC=C[C@H](O)[C@@H]1O
- NAD(+) (MNXM8; chebi:57540), C21H26N7O14P2, charge -1, SMILES NC(=O)C1=CC=C[N+]([C@@H]2O[C@H](COP(=O)([O-])OP(=O)([O-])OC[C@H]3O[C@@H](N4C=NC5=C4N=CN=C5N)[C@H](O)[C@@H]3O)[C@@H](O)[C@H]2O)=C1

The same reaction in each source database:
- ModelSEED rxn30009 (2,3-dihydroxycinnamate dehydrogenase; DHCIND): NAD + cis-3-(3-Carboxyethenyl)-3,5-cyclohexadiene-1,2-diol = NADH + H+ + 2,3-dihydroxicinnamic acid
